MNXR205302: reaction in the MetaNetX namespace

Reaction: (24E)-3alpha,7alpha-dihydroxy-5beta-cholest-24-en-26-oyl-CoA (MNXM1104117) + 4 H(+) (MNXM1) + H2O (WATER) = 3alpha,7alpha,24-Trihydroxy-5beta-cholestanoyl-CoA (MNXM1583102)
Mass and charge balanced.
Compounds:
- (24E)-3alpha,7alpha-dihydroxy-5beta-cholest-24-en-26-oyl-CoA (MNXM1104117; chebi:87700), C48H74N7O19P3S, charge -4, SMILES C/C(=C\CC[C@@H](C)[C@H]1CC[C@H]2[C@@H]3[C@H](O)C[C@@H]4C[C@H](O)CC[C@]4(C)[C@H]3CC[C@]12C)C(=O)SCCNC(=O)CCNC(=O)[C@H](O)C(C)(C)COP(=O)([O-])OP(=O)([O-])OC[C@H]1O[C@@H](N2C=NC3=C2N=CN=C3N)[C@H](O)[C@@H]1OP(=O)([O-])[O-]
- H(+) (MNXM1; mnx:PROTON), H, charge 1, SMILES [H+]
- H2O (WATER; mnx:WATER), H2O, charge 0, SMILES [H]O[H]
- 3alpha,7alpha,24-Trihydroxy-5beta-cholestanoyl-CoA (MNXM1583102; vmhM:thcholoylcoa), C48H80N7O20P3S, charge 0, SMILES CC(C(=O)SCCNC(=O)CCNC(=O)[C@H](O)C(C)(C)COP(=O)(O)OP(=O)(O)OC[C@H]1O[C@@H](N2C=NC3=C2N=CN=C3N)[C@H](O)[C@@H]1OP(=O)(O)O)C(O)CC[C@@H](C)[C@H]1CC[C@H]2[C@@H]3[C@H](O)C[C@@H]4C[C@H](O)CC[C@]4(C)[C@H]3CC[C@]12C

The same reaction in each source database:
- VMH HMR_1706: 3alpha,7alpha-Dihydroxy-5beta-cholest-24-enoyl-CoA + Water => 3alpha,7alpha,24-Trihydroxy-5beta-cholestanoyl-CoA
